Type I Interferon-Induced TMEM106A Blocks Attachment of EV-A71 Virus by Interacting With the Membrane Protein SCARB2
Type I Interferon-Induced TMEM106A Blocks Attachment of EV-A71 Virus by Interacting With the Membrane Protein SCARB2. Xuemin Guo, et al. Front Immunol. 2022;13:817835. PMC8963425, F6

Proposed mechanism of the suppression of EV-A71 infection by TMEM106A. Both SCARB2 and PSGL-1 act as cell surface receptors enabling EV-A71 infection. SCARB2 facilitates EV-A71 infection by playing critical roles in virus attachment, entry and uncoating. Innate immune response to viral infection, through engagement of receptors, activates signaling pathways that induce the expression and secretion of type I IFN. In turn, IFN molecules bind their cognate receptors, signal through the JAK-STAT pathway, and induce hundreds of ISGs. One of them, TMEM106A, encodes a transmembrane protein, which exerts antiviral activity by blocking the recognition site of EV-A71 through its association with SCARB2, but not PSGL-1.

Candidate Homo sapiens genes, from OCR of the figure and alias matching: MPEG1, SCARB2, SELPLG, IFNA1, IFN1@, IFNA2, IFNA17, IFNA4, IFNA5, IFNA6, IFNA7, IFNA8, IFNA10, IFNA13, IFNA14, IFNA16, IFNA21, TMEM106A
